Organism: Homo sapiens
Cofactors: Zinc (II) ion
EC: 6.1.1.7

## Reactions catalysed
Adenosine triphosphate + L-Alanine + tRNA(Ala) => Adenosine monophosphate + Pyrophosphate + L-Alanyl-tRNA(Ala)

## Function
Catalyzes the attachment of alanine to tRNA(Ala) in a two-step reaction: alanine is first activated by ATP to form Ala-AMP and then transferred to the acceptor end of tRNA(Ala). Also edits incorrectly charged tRNA(Ala) via its editing domain.

Enzyme or complex: Alanine--tRNA ligase, mitochondrial (AARS2, UniProt Q5JTZ9)